Pathway figure: Significance of NAD + metabolites and nicotinamide N-methyltransferase in chronic kidney disease
Paper: The significance of NAD + metabolites and nicotinamide N-methyltransferase in chronic kidney disease. Rina Takahashi, et al. Sci Rep. 2022;12:6398. PMC9013399, F1
Candidate Homo sapiens genes, from OCR of the figure and alias matching: QPRT, ACMSD, NAPRT, NAMPT, NNMT

Caption: NNMT regulates NAD + and methionine metabolism. NAD + -consuming enzymes (Sirtuins, PARPs, cADPR synthases) degrade NAD + to NAM. NAM is converted to NMN by NAMPT for reuse in NAD + biosynthesis (salvage pathway). Otherwise, NAM is metabolized to MNA by NNMT. NNMT uses SAM as a methyl donor and yields MNA and SAH from NAM. N-Me-2PY and N-Me-4PY are the major final NAM metabolites. In addition to the salvage pathway, there are two pathways of NAD + synthesis; the de novo pathway, in which NAD + is synthesized from tryptophan via alpha-amino-beta-carboxy-muconate-semialdehyde (ACMS), quinolinic acid (QA), and nicotinic acid mononucleotide (NAMN) by quinolinate phosphoribosyltransferase (QPRT), and the Preiss–Handler pathway, in which NAD + is synthesized from nicotinic acid (NA) via NAMN by nicotinate phosphoribosyltransferase (NAPRT). ACMS is degraded to picolinic acid by alpha-amino-beta-carboxy-muconate-semialdehyde decarboxylase (ACMSD). NAM, nicotinamide; NAD + , nicotinamide adenine dinucleotide; NMN, nicotinamide mononucleotide; PARP, poly ADP ribose polymerase; cADPR, cyclic ADP ribose; NAMPT, nicotinamide phosphoribosyltransferase; NNMT, nicotinamide N-methyltransferase; NMNAT, nicotinamide mononucleotide adenylyltransferase; MNA, 1-methylnicotinamide; NNO, nicotinamide-N-oxide; 6-OHNA, 6-hydroxynicotinic acid; N-Me-2PY, N-methyl-2-pyridone-5-carboxamide; N-Me-4PY, N-methyl-4-pyridone-3-carboxamide; SAM, S-adenosylmethionine; SAH, S-adenosylhomocysteine; ACMS, alpha-amino-beta-carboxy-muconate-semialdehyde; ACMSD, alpha-amino-beta-carboxy-muconate-semialdehyde decarboxylase; QA, quinolinic acid; QPRT, quinolinate phosphoribosyltransferase; NAMN, nicotinic acid mononucleotide; NA, nicotinic acid; NAPRT, nicotinate phosphoribosyltransferase.
